# zdhhc13, zinc finger, DHHC-type containing 13 (Danio rerio)

Lipid-related gene in the LIPID MAPS Proteome Database (LMP011914). Gene ID 494107. UniProt F1QPD4.

Synonyms: wu:fb06e01; wu:fc39g10; wu:fi22e09; zgc:101690
Catalytic Activity: Palmitoyl-CoA + [protein]-L-cysteine = [protein]-S-palmitoyl-L-cysteine + CoA.
Similarity: Belongs to the DHHC palmitoyltransferase family.
Similarity: Contains 1 DHHC-type zinc finger.
Similarity: Contains 5 ANK repeats.
Similarity: Contains DHHC-type zinc finger.
GO function: protein-cysteine S-palmitoyltransferase activity (IEA); zinc ion binding (IEA)
GO component: integral component of membrane (IEA)
Domains: Ankyrin repeat; Ankyrin repeat-containing domain; Zinc finger, DHHC-type, palmitoyltransferase